URB1 (Homo sapiens): relations recorded in Comparative Toxicogenomics Database
Gene-to-gene relations here were derived automatically, often by joining two papers through a shared chemical. They need not mean that one gene acts on the other.

URB1 has its expression controlled by INS [PMID 28628672].
URB1 is affected by 1-chloro-2,4-dinitrobenzene; 17beta-estradiol [PMID 23019147, 31614463]; 3-isobutyl-1-methyl-7H-xanthine [PMID 28628672]; 4,4'-sulfonyldiphenol [PMID 28628672, 31601247]; aflatoxin B1 [PMID 27153756, 30157460]; all-trans-retinoic acid [PMID 33167477]; aristolochic acid A [PMID 33212167]; benzo[a]pyrene [PMID 27901495]; benzo[e]pyrene [PMID 30157460]; bisphenol A [PMID 28628672]; bisphenol F [PMID 28628672]; cisplatin [PMID 27594783]; dexamethasone [PMID 28628672]; dicrotophos [PMID 28302478]; doxorubicin [PMID 29803840]; indometacin [PMID 28628672]; ivermectin [PMID 32959892]; methapyrilene [PMID 30157460]; potassium chromate [PMID 22714537]; ribonucleotide; sunitinib [PMID 31533062].